Reaction: H+ + NADPH + O2 + Arachidonate <-> H2O + NADP+ + 5,6-EET (SABIO-RK)
Pathways: Arachidonic acid metabolism; Metabolic pathways
KEGG Reaction: R07052